Decrease, Sonic Hedgehog second messenger production
Key event 2043, AOP-Wiki

Level of organisation: Cellular
Cell type: cell
Component: process second-messenger-mediated signaling (GO:0019932), object sonic hedgehog protein (PR:000014841), action decreased
Upstream events: Decrease, GLI1/2 target gene expression
Downstream events: Decrease, Cell proliferation; Apoptosis
Taxa (evidence): Vertebrates
Life stages: Embryo
Sex: Unspecific

Part of:
- Antagonism of Smoothened receptor leading to orofacial clefting (AOP 460, as key event)
- Decrease, GLI1/2 target gene expression leads to orofacial clefting (AOP 491, as key event)
- Decrease, cholesterol synthesis leads to orofacial clefting (AOP 502, as key event)

How it works:
During normal Sonic Hedgehog (SHH) signaling, GLI target gene expression regulates several other signaling pathways. Expression of FOXF1 and FOXL1 upregulate BMP4, BMP 2, and FGF10 in the mesenchyme (Katoh and Katoh 2009, Lan and Jiang 2009). Induction of FGF10 in the mesenchyme is able to induce SHH in the adjacent epithelium via a positive feedback loop with FGFR2 (Cobourne and Green 2012). SHH signaling also upregulates BCL2 and CFLAR to promote cell survival (Katoh and Katoh 2009).

How it is measured or detected:
- Changes in gene expression can be measured using serial analysis of gene expression (SAGE), rapid analysis of gene expression (RAGE), RT-PCR, Northern/Southern blotting, differential display, and DNA microarray assay (Kirby, Heath et al. 2007).
- RNA in situ hybridization can be used to determine sites of gene expression (Nouri-Aria 2008, Abler, Mansour et al. 2009)
- Antibody staining of tissue sections can be used to determine location and amounts of BMP4, BMP2, FGF10

Taxonomic applicability:
- Sex- Secondary messenger production of the SHH pathway is present in both male and females and differences in gene expression has not been demonstrated.
- Life stages- The Hedgehog pathway is a major pathway in embryonic development.
- Taxonomic-HH signalling, and its’ secondary messenger production is present in vertebrates and some invertebrates including flies (Denef, Neubüser et al. 2000, Huangfu and Anderson 2005)

References:
Abler, L. L., S. L. Mansour and X. Sun (2009). "Conditional gene inactivation reveals roles for Fgf10 and Fgfr2 in establishing a normal pattern of epithelial branching in the mouse lung." Dev Dyn 238(8): 1999-2013.
Cobourne, M. T. and J. B. Green (2012). "Hedgehog signalling in development of the secondary palate." Front Oral Biol 16: 52-59.
Denef, N., D. Neubüser, L. Perez and S. M. Cohen (2000). "Hedgehog induces opposite changes in turnover and subcellular localization of patched and smoothened." Cell 102(4): 521-531.
Huangfu, D. and K. V. Anderson (2005). "Cilia and Hedgehog responsiveness in the mouse." Proc Natl Acad Sci U S A 102(32): 11325-11330.
Katoh, Y. and M. Katoh (2009). "Hedgehog target genes: mechanisms of carcinogenesis induced by aberrant hedgehog signaling activation." Curr Mol Med 9(7): 873-886.
Kirby, J., P. R. Heath, P. J. Shaw and F. C. Hamdy (2007). Gene Expression Assays. Advances in Clinical Chemistry, Elsevier. 44: 247-292.
Lan, Y. and R. Jiang (2009). "Sonic hedgehog signaling regulates reciprocal epithelial-mesenchymal interactions controlling palatal outgrowth." Development 136(8): 1387-1396.
Nouri-Aria, K. T. (2008). "In situ Hybridization." Methods Mol Med 138: 331-347.